Nkap (MGI:MGI:1914300)
Organism: Mus musculus
Type: Gene Ontology causal activity model

Annotated activities:
- Nkap has chromatin DNA binding [direct assay: PMID 20610818]
- Nkap acts causally upstream of or within stem cell population maintenance (acts on population of hematopoietic stem cell) [mutant phenotype: PMID 20610818]
- Nkap acts causally upstream of or within hemopoiesis (results in development of bone marrow) [mutant phenotype: PMID 20610818]
- Nkap acts causally upstream of or within T cell differentiation in thymus (occurs in thymus) [mutant phenotype: PMID 20610818]
- Nkap acts causally upstream of or within hemopoiesis (results in development of liver) [mutant phenotype: PMID 20610818]
- Nkap acts causally upstream of or within negative regulation of transcription by RNA polymerase II [mutant phenotype: PMID 20610818]
- Nkap acts causally upstream of or within granulocyte differentiation [mutant phenotype: PMID 20610818]
- Nkap acts causally upstream of or within hematopoietic stem cell proliferation [mutant phenotype: PMID 20610818]